Organism: Homo sapiens

Regulation collected from pathway and interaction resources:
1. hsa-miR-335 targets the mRNA of [this gene product] [ncRDeathDB; PMID 22135297]
2. hsa-miR-335* targets the mRNA of [this gene product] [ncRDeathDB; PMID 22135297]
3. Binding partners, no direction known: ATG12 [HINT, InnateDB; PMID 20562859, 35271311, 21575909]; ATG5 [HINT, HuRI, InnateDB, IntAct, Lit-BM-17; PMID 20562859, 21575909, 25484072, 31636955, 33961781, 32296183, 22342342]; CCT2 [SPIKE; PMID 20562859]; CCT3 [SPIKE; PMID 20562859]; CCT7 [SPIKE; PMID 20562859]; COL18A1 [SPIKE; PMID 20562859]; MCMBP [SPIKE; PMID 20562859]; PLOD3 [SPIKE; PMID 20562859]; TRAPPC11 [SPIKE; PMID 20562859]; TRAPPC12 [SPIKE; PMID 20562859]; TRAPPC8 [SPIKE; PMID 20562859]

Intercellular roles and location: intracellular

Target: TECPR1
Identifier: Q7Z6L1
Protein name: Tectonin beta-propeller repeat-containing protein 1